# E3 ubiquitin-protein ligase ATL7/58/59
KEGG ortholog K19039
Symbol: ATL7_58_59
EC: 2.3.2.27

Functional classification:
  KEGG Orthology (KO) > Brite Hierarchies > Protein families: genetic information processing > Ubiquitin system
  Enzymes > 2. Transferases > 2.3  Acyltransferases > 2.3.2  Aminoacyltransferases > 2.3.2.27  RING-type E3 ubiquitin transferase
  Ubiquitin system > Ubiquitin ligases (E3) > Single Ring-finger type E3 > ATL proteins

Genes in model organisms:
  Arabidopsis thaliana (thale cress): AT1G33480, AT4G10150, AT4G10160
  Oryza sativa japonica (Japanese rice): 4329673

References:
  Stone SL et al. Functional analysis of the RING-type ubiquitin ligase family of Arabidopsis. Plant Physiol 137:13-30 (2005) PMID:15644464
